3-Hydroxy-3-(4-hydroxyphenyl)propanoate <=> 4-Hydroxybenzaldehyde + Acetate
KEGG reaction R13288

## Equation
3-Hydroxy-3-(4-hydroxyphenyl)propanoate <=> 4-Hydroxybenzaldehyde + Acetate

## Compounds
* Acetate (C00033, C2H4O2)
* 4-Hydroxybenzaldehyde (C00633, C7H6O2)
* 3-Hydroxy-3-(4-hydroxyphenyl)propanoate (C22890, C9H10O4)

## Enzymes
* 4-coumarate hydratase/lyase (EC 4.1.2.66)

## Comment
* the second step of two-step reaction (see R13289, R13287+R13288)
